ITGA9 (Homo sapiens): relations recorded in Comparative Toxicogenomics Database
Gene-to-gene relations here were derived automatically, often by joining two papers through a shared chemical. They need not mean that one gene acts on the other.

ITGA9 has its expression controlled by NOG [PMID 27188386]; TGFB1 [PMID 30165855].
ITGA9 is affected by 17beta-estradiol [PMID 30165855]; 17beta-hydroxy-5alpha-androstan-3-one [PMID 29581250]; 4,4'-sulfonyldiphenol [PMID 31601247]; Aflatoxin B2 alpha [PMID 30157460]; Arsenic Trioxide [PMID 26705709]; aflatoxin B1 [PMID 30157460]; all-trans-retinoic acid [PMID 21934132, 24977338, 33167477]; benzo[a]pyrene [PMID 27901495, 30157460]; benzo[e]pyrene [PMID 30157460]; bisphenol A [PMID 31601247]; cisplatin [PMID 12066199]; dorsomorphin [PMID 27188386]; doxorubicin [PMID 29803840]; entinostat [PMID 26272509, 27188386]; fulvestrant [PMID 31601247]; methapyrilene [PMID 30157460]; methotrexate [PMID 24449571]; panobinostat [PMID 26272509, 27188386]; phenylmercury acetate [PMID 26272509, 27188386]; propanal [PMID 26079696]; sodium arsenite [PMID 28589171]; sunitinib [PMID 31533062]; testosterone [PMID 33359661]; trichostatin A [PMID 24935251, 26272509, 27188386]; valproic acid [PMID 23179753, 24383497, 24896083, 24935251, 26272509, 27188386 and 2 more].
ITGA9 is affected by vorinostat [PMID 26272509, 27188386].